(Gal)1 (GlcNAc)3 (Man)5 (Neu5Ac)1
KEGG glycan G00857

## Properties
  Mass: 1891.7
  Composition: (Gal)1 (GlcNAc)3 (Man)5 (Neu5Ac)1

## Cross-references
  CCSD
  GlyTouCan: G74290AC
  JCGGDB: JCGG-STR008340
